A pathway curated in 4 organisms.

Members:
- Abscisic acid 8'-hydroxylase 1 (EC 1.14.14.137), 3 proteins: 2-cis-(+)-abscisate + reduced [NADPH--hemoprotein reductase] + O2 = (+)-8'-hydroxyabscisate + oxidized [NADPH--hemoprotein reductase] + H2O + H(+)
- Abscisic acid 8'-hydroxylase 2 (EC 1.14.14.137), 3 proteins: 2-cis-(+)-abscisate + reduced [NADPH--hemoprotein reductase] + O2 = (+)-8'-hydroxyabscisate + oxidized [NADPH--hemoprotein reductase] + H2O + H(+)
- Abscisic acid 8'-hydroxylase 3 (EC 1.14.14.137), 3 proteins: 2-cis-(+)-abscisate + reduced [NADPH--hemoprotein reductase] + O2 = (+)-8'-hydroxyabscisate + oxidized [NADPH--hemoprotein reductase] + H2O + H(+)
- Abscisic acid 8'-hydroxylase 4 (EC 1.14.14.137), 1 protein: 2-cis-(+)-abscisate + reduced [NADPH--hemoprotein reductase] + O2 = (+)-8'-hydroxyabscisate + oxidized [NADPH--hemoprotein reductase] + H2O + H(+)
- Abscisic acid 8'-hydroxylase CYP707A1 (EC 1.14.14.137), 1 protein: 2-cis-(+)-abscisate + reduced [NADPH--hemoprotein reductase] + O2 = (+)-8'-hydroxyabscisate + oxidized [NADPH--hemoprotein reductase] + H2O + H(+)
- Abscisic acid 8'-hydroxylase CYP707A2 (EC 1.14.14.137), 1 protein: 2-cis-(+)-abscisate + reduced [NADPH--hemoprotein reductase] + O2 = (+)-8'-hydroxyabscisate + oxidized [NADPH--hemoprotein reductase] + H2O + H(+)

Pathway: abscisic acid degradation (plant hormone degradation).
